MNXR99839: G1m7masnC endoplasmic reticulum to Golgi transport

Reaction: Glucosyl-(alpha-D-mannosyl)7-beta-D-mannosyl-diacetylchitobiosyl-L-asparagine, isoform C (protein) [side 1] = Glucosyl-(alpha-D-mannosyl)7-beta-D-mannosyl-diacetylchitobiosyl-L-asparagine, isoform C (protein) [side 2]
Mass and charge balanced. Transport between compartments.
Compounds:
- Glucosyl-(alpha-D-mannosyl)7-beta-D-mannosyl-diacetylchitobiosyl-L-asparagine, isoform C (protein) (MNXM7385; biggM:g1m7masnC)

The same reaction in each source database:
- BiGG G1M7MASNCterg (G1m7masnC endoplasmic reticulum to Golgi transport): Glucosyl-(alpha-D-mannosyl)7-beta-D-mannosyl-diacetylchitobiosyl-L-asparagine, isoform C (protein) [Golgi] = Glucosyl-(alpha-D-mannosyl)7-beta-D-mannosyl-diacetylchitobiosyl-L-asparagine, isoform C (protein) [endoplasmic reticulum]
